Underlying Molecular Mechanisms Involved in Traditional Chinese Medicine Smilax china L. for the Treatment of Pelvic Inflammatory Disease
The Underlying Molecular Mechanisms Involved in Traditional Chinese Medicine Smilax china L. for the Treatment of Pelvic Inflammatory Disease. Yunsen Zhang, et al. Evid Based Complement Alternat Med. 2021;2021:5552532. PMC8052137, F6

Protein-protein interaction analysis of 19 PID-related targets. Red labels were used to highlight the IL-17 signaling pathway (MMP9, TNF, IL6, PTGS2, LCN2, and MAPK1) and Th17 cell differentiation (IL2, MAPK1, IL6, and STAT3).

Automatic matches of the figure's words to Homo sapiens gene names (unchecked): PGR, ABCC2, SLC22A6, PTGS2, MPO, CYP3A4, ALB, STAT3, MMP9, MMP2, ABCB1, IL2, PLAUR, HSPD1, TNF, LCN2, CTSB
